MNXR179750: COX10 (CYTOCHROME C OXIDASE 10); prenyltransferase

Reaction: hemeO = Heme
Not balanced or not checked.
Compounds:
- hemeO (MNXM727785; seedM:cpd11313), C49H56FeN4O5, charge -2, SMILES C=CC1=C(C)C2=N/C1=C\C1=C(C)C(CCC(=O)[O-])=C3/C=C4\N=C(/C=C5/C(C)=C(C(O)CC/C=C(\C)CC/C=C(\C)CCC=C(C)C)/C(=C/2)N5[Fe]N13)C(C)=C4CCC(=O)[O-]
- Heme (MNXM78362; seedM:cpd00028), C34H30FeN4O4, charge -2, SMILES C=CC1=C(C)C2=N/C1=C\C1=C(C)C(CCC(=O)[O-])=C3/C=C4\N=C(/C=C5/C(C)=C(C=C)/C(=C/2)N5[Fe]N13)C(C)=C4CCC(=O)[O-]
EC numbers: 2.5.1.-

The same reaction in each source database:
- ModelSEED rxn31334 (COX10 (CYTOCHROME C OXIDASE 10); prenyltransferase; COX10 (CYTOCHROME C OXIDASE 10); R_R07411_c; prenyltransferase): Heme = hemeO
